Candidate Homo sapiens genes, from OCR of the figure and alias matching: FGF2, BMP2, SOST, FGF23, RUNX2

Caption: FGF/FGFR signaling in bone—FGF-2 is highly expressed in bone tissues. There is a high molecular weight (HMW) form, located in the nucleus, that acts as a transcriptional factor, and upregulates the expression of SOST and FGF-23 responsible for inducing mineralization. The low molecular weight (LMW) form is cytoplasmic or membrane associated. The latter can promote osteoblast differentiation and mineralization through the Wnt pathway, BMP-2 signaling, or synergistic action with BMP-2. By activation of FGFR signaling, LMW FGF-2 also activates MAPK-ERK/2, which acts as a transcriptional factor that upregulates mineralization genes such as RUNX2.
Paper: The Potential of FGF-2 in Craniofacial Bone Tissue Engineering: A Review. Anita Novais, et al. Cells. 2021 Apr;10(4):932. PMC8073160, F4
Pathway figure: Potential of FGF-2 in Craniofacial Bone Tissue Engineering: A Review
